dTDP-4-amino-4,6-dideoxy-D-glucose acyltransferase
Rhea reaction RHEA:34531

Enzyme classification: EC 2.3.1.209, dTDP-4-amino-4,6-dideoxy-D-glucose acyltransferase
Equation: dTDP-4-amino-4,6-dideoxy-alpha-D-glucose + acetyl-CoA = dTDP-4-acetamido-4,6-dideoxy-alpha-D-glucose + CoA + H(+)
Left side:
- dTDP-4-amino-4,6-dideoxy-alpha-D-glucose [dTDP-4-amino-4,6-dideoxy-α-D-glucose(1−)]: CHEBI:68501; formula C16H26N3O14P2, charge -1; SMILES Cc1cn([C@H]2C[C@H](O)[C@@H](COP(=O)([O-])OP(=O)([O-])O[C@H]3O[C@H](C)[C@@H]([NH3+])[C@H](O)[C@H]3O)O2)c(=O)[nH]c1=O
- acetyl-CoA [acetyl-CoA(4−)]: CHEBI:57288; formula C23H34N7O17P3S, charge -4; SMILES CC(=O)SCCNC(=O)CCNC(=O)[C@H](O)C(C)(C)COP(=O)([O-])OP(=O)([O-])OC[C@H]1O[C@@H](n2cnc3c(N)ncnc32)[C@H](O)[C@@H]1OP(=O)([O-])[O-]
Right side:
- dTDP-4-acetamido-4,6-dideoxy-alpha-D-glucose [dTDP-4-acetamido-4,6-dideoxy-α-D-glucose(2−)]: CHEBI:68675; formula C18H27N3O15P2, charge -2; SMILES CC(=O)N[C@H]1[C@H](O)[C@@H](O)[C@@H](OP(=O)([O-])OP(=O)([O-])OC[C@H]2O[C@@H](n3cc(C)c(=O)[nH]c3=O)C[C@@H]2O)O[C@@H]1C
- CoA [coenzyme A(4−)]: CHEBI:57287; formula C21H32N7O16P3S, charge -4; SMILES CC(C)(COP(=O)([O-])OP(=O)([O-])OC[C@H]1O[C@@H](n2cnc3c(N)ncnc32)[C@H](O)[C@@H]1OP(=O)([O-])[O-])[C@@H](O)C(=O)NCCC(=O)NCCS
- H(+) [hydron]: CHEBI:15378; formula H, charge 1; SMILES [H+]
Reaction SMILES (left to right): CC1=CN([C@H]2C[C@H](O)[C@@H](COP(=O)([O-])OP(=O)([O-])O[C@H]3O[C@H](C)[C@@H]([NH3+])[C@H](O)[C@H]3O)O2)C(=O)NC1=O.CC(=O)SCCNC(=O)CCNC(=O)[C@H](O)C(C)(C)COP(=O)([O-])OP(=O)([O-])OC[C@H]1O[C@@H](N2C=NC3=C2N=CN=C3N)[C@H](O)[C@@H]1OP(=O)([O-])[O-]>>CC(=O)N[C@H]1[C@H](O)[C@@H](O)[C@@H](OP(=O)([O-])OP(=O)([O-])OC[C@H]2O[C@@H](N3C=C(C)C(=O)NC3=O)C[C@@H]2O)O[C@@H]1C.CC(C)(COP(=O)([O-])OP(=O)([O-])OC[C@H]1O[C@@H](N2C=NC3=C2N=CN=C3N)[C@H](O)[C@@H]1OP(=O)([O-])[O-])[C@@H](O)C(=O)NCCC(=O)NCCS.[H+]
Status: approved, chemically balanced.
Cross-references: MetaCyc RXN-13755; KEGG R10174

Enzymes curated in Swiss-Prot (1 proteins, 1 organisms):
- Escherichia coli: vioB, dTDP-4-amino-4,6-dideoxy-D-glucose acyltransferase (Q9XCW3; experimental; PMID:17905981)

Literature: PMID:17905981
